Monoradylglycerols
==================

SwissLipids class SLM:000117139.
Parent class: Glycerolipids
ChEBI: CHEBI:76575
Subclasses: Monoacylglycerol; Monoalkylglycerol